MNXR106365: catechol:oxygen oxidoreductase

Reaction: 2 catechol + O2 = 2 1,2-benzoquinone + 2 H2O
Mass and charge balanced.
Compounds:
- catechol (MNXM731896; chebi:18135), C6H6O2, charge 0, SMILES OC1=CC=CC=C1O
- O2 (MNXM735438; chebi:15379), O2, charge 0, SMILES O=O
- 1,2-benzoquinone (MNXM735103; chebi:17253), C6H4O2, charge 0, SMILES O=C1C=CC=CC1=O
- H2O (WATER; mnx:WATER), H2O, charge 0, SMILES [H]O[H]
EC numbers: 1.10.3.1 (catechol oxidase); 1.10.3.2 (laccase); 1.14.18.1 (tyrosinase)

The same reaction in each source database:
- KEGG R00058 (catechol:oxygen oxidoreductase; 1,2-benzenediol:oxygen oxidoreductase): Oxygen + 2 Catechol <=> 2 o-Benzoquinone + 2 H2O
- MetaCyc CATECHOL-OXIDASE-RXN: 2 catechol + dioxygen => 2 H2O + 2 1,2-benzoquinone
- Rhea 21632: 2 catechol + O2 = 2 1,2-benzoquinone + 2 H2O
- SABIO-RK 11651: O2 + 2 Catechol = 2 H2O + 2 1,2-Benzoquinone
- ModelSEED rxn00043 (catechol:oxygen oxidoreductase; 1,2-benzenediol:oxygen oxidoreductase; Dopa oxidase; R00058; catechol oxidase; catecholase; diphenol oxidase; o-diphenol oxidoreductase; o-diphenol:oxygen oxidoreductase; o-diphenolase; phenolase; polyphenol oxidase; pyrocatechol oxidase; tyrosinase): O2 + 2 Catechol = 2 H2O + 2 1,2-Benzoquinone
